Dusting powder, absorbable (USP)
KEGG drug D03923

[Efficacy]
Surgical aid (glove lubricant)

[Cross-references]
PubChem: 47205912
